# Globoside Globo-Lex-9 (d18:0)

SwissLipids class SLM:000758220.
Synonyms: beta-D-Gal-(1->4)-[alpha-L-Fuc-(1->3)]-beta-D-GlcNAc-(1->6)-[beta-D-Gal-(1->3)]-beta-D-GalNAc-(1->3)-alpha-D-Gal-(1->4)-beta-D-Gal-(1->4)-beta-D-Glc-(1<->1')-N-acylsphinganine
Parent class: Globoside Globo-Lex-9
Formula: C71H124N3O42R
SMILES: [C@H]([C@@H](CCCCCCCCCCCCCCC)O)(NC(=O)*)CO[C@@H]1O[C@@H]([C@@H](O[C@@H]2O[C@@H]([C@H](O[C@@H]3[C@@H]([C@@H](O[C@H]4[C@@H]([C@H]([C@@H](O)[C@H](O4)CO[C@H]5[C@@H]([C@H]([C@H](O[C@@H]6O[C@@H]([C@H](O)[C@@H]([C@H]6O)O)CO)[C@H](O5)CO)O[C@H]7O[C@@H]([C@H](O)[C@@H]([C@H]7O)O)C)NC(C)=O)O[C@@H]8O[C@@H]([C@H](O)[C@@H]([C@H]8O)O)CO)NC(C)=O)[C@H]([C@H](O3)CO)O)O)[C@@H]([C@H]2O)O)CO)[C@@H]([C@H]1O)O)CO
ChEBI: CHEBI:140710
Lipid structures in the class: 85